Pilocarpine
organism not stated, Comparative Toxicogenomics Database, MeSH D010862

Pilocarpine results in increased expression of protein:
- NGF (PMID 18815271)

Pilocarpine results in increased activity of protein:
- NGFR (PMID 21084616)

Interactions in context:
- GHRL protein inhibits the reaction [Pilocarpine results in decreased phosphorylation of AKT1 protein] (PMID 19429016)
- GHRL protein inhibits the reaction [Pilocarpine results in increased expression of BAX protein] (PMID 19429016)
- GHRL protein inhibits the reaction [Pilocarpine results in decreased expression of BCL2 protein] (PMID 19429016)
- GHRL protein inhibits the reaction [Pilocarpine results in increased cleavage of CASP3 protein] (PMID 19429016)
- DRD2 protein promotes the reaction [NPY protein results in decreased susceptibility to Pilocarpine] (PMID 18005069)
- [Remoxipride results in decreased activity of DRD2 protein] inhibits the reaction [NPY protein results in decreased susceptibility to Pilocarpine] (PMID 18005069)
- [N-(2-(4-(2-methoxyphenyl)-1-piperazinyl)ethyl)-N-(2-pyridinyl)cyclohexanecarboxamide results in decreased activity of HTR1A protein] inhibits the reaction [Serotonin results in decreased susceptibility to Pilocarpine] (PMID 15140183)
- [BIIE 0246 results in decreased activity of NPY2R protein] inhibits the reaction [NPY protein results in decreased susceptibility to Pilocarpine] (PMID 18005069)
- [N-(2-(3,4-Dichlorphenyl)ethyl)-N,N',N'-trimethyl-1,2-ethandiamin results in decreased activity of SIGMAR1 protein] inhibits the reaction [NPY protein results in decreased susceptibility to Pilocarpine] (PMID 18005069)
- NPY results in decreased susceptibility to Pilocarpine (PMID 18005069)

Effects on cell and tissue processes:
- Pilocarpine results in increased G protein-coupled acetylcholine receptor signaling pathway (PMID 30954810)
